Cluster Ytf and putative sugar transporter (SEED subsystem)

Functional roles, each with the reactions it catalyses.

Fructose-1,6-bisphosphatase, type I (EC 3.1.3.11)
  H2O + D-fructose-1,6-bisphosphate => Phosphate + D-fructose-6-phosphate (rxn00549)
Peptide methionine sulfoxide reductase MsrA (EC 1.8.4.11)
  H2O + L-Methionine + trdox <=> L-Methionine S-oxide + trdrd (rxn06077)

Class: Clustering-based subsystems > Carbohydrates